Pathway figure: MARCKS as a Potential Therapeutic Target in Inflammatory Breast Cancer
Paper: MARCKS as a Potential Therapeutic Target in Inflammatory Breast Cancer. Maroua Manai, et al. Cells. 2022 Sep;11(18):2926. PMC9496908, F4

Caption: MPS peptide specifically suppressed the activation of MARCKS and regulated PTEN/AKT and MAPK pathways in inflammatory breast cancer cells. MARCKS is involved in various cellular processes, particularly in the cytoskeleton control (by phosphorylation of MARCKS), proliferation, cell motility, and cell survival (by the PI3K/AKT pathway). Exposure of PIP2 on the membrane allows PI3K to phosphorylate it into PIP3, activating AKT-mediated signaling. However, this pathway is regulated by various factors, including PTEN. Our representative figure explains in part the mechanistic role of MPS peptide in IBC cells explaining how MARCKS inhibition subsequently inhibited AKT phosphorylation (represented by an orange cross and down arrows) and, more importantly, the upregulation of PTEN (represented by anascending arrows), leading to apoptosis and the downregulation of the MAPK pathway (represented by an orange cross and down arrows). These found regulations potentially led to the cytoskeleton rearrangement, proliferation, cell motility, tumor stemness inhibition, and apoptosis activation.
